Organism: Salmonella arizonae (strain ATCC BAA-731 / CDC346-86 / RSK2980)

Sub-pathway: L-histidine from 5-phospho-alpha-D-ribose 1-diphosphate
Step 4 of 9: 1-(5-phosphoribosyl)-5-[(5-phosphoribosylamino)methylideneamino] imidazole-4-carboxamide isomerase, gene hisA (SARI_00808), UniProt A9ML12, EC 5.3.1.16
  1-(5-phospho-beta-D-ribosyl)-5-[(5-phospho-beta-D-ribosylamino)methylideneamino]imidazole-4-carboxamide = 5-[(5-phospho-1-deoxy-D-ribulos-1-ylimino)methylamino]-1-(5-phospho-beta-D-ribosyl)imidazole-4-carboxamide [RHEA:15469]
  Location: Cytoplasm
  Evidence for the pathway: by sequence model
Step 5 of 9: Imidazole glycerol phosphate synthase subunit HisF, gene hisF (SARI_00807), UniProt A9ML11, EC 4.3.2.10
  5-[(5-phospho-1-deoxy-D-ribulos-1-ylimino)methylamino]-1-(5-phospho-beta-D-ribosyl)imidazole-4-carboxamide + L-glutamine = D-erythro-1-(imidazol-4-yl)glycerol 3-phosphate + 5-amino-1-(5-phospho-beta-D-ribosyl)imidazole-4-carboxamide + L-glutamate + H(+) [RHEA:24793]
  Location: Cytoplasm
  Function: IGPS catalyzes the conversion of PRFAR and glutamine to IGP, AICAR and glutamate. The HisF subunit catalyzes the cyclization activity that produces IGP and AICAR from PRFAR using the ammonia provided by the HisH subunit.
  Evidence for the pathway: by sequence model
Step 7 of 9: Histidinol-phosphate aminotransferase, gene hisC (SARI_00811), UniProt A9ML15, EC 2.6.1.9
  L-histidinol phosphate + 2-oxoglutarate = 3-(imidazol-4-yl)-2-oxopropyl phosphate + L-glutamate [RHEA:23744]
  Cofactors: pyridoxal 5'-phosphate
  Evidence for the pathway: by sequence model

Pathway: L-histidine biosynthesis (amino-acid biosynthesis) in Salmonella arizonae (strain ATCC BAA-731 / CDC346-86 / RSK2980).
